o-Aminomuconate (cpd01496) in ModelSEED biochemistry

formula C6H6NO4, charge -1, mass 155.0; SMILES [NH3+]/C(=C\C=C\C(=O)[O-])C(=O)[O-]; InChIKey ZRHONLCTYUYMIQ-TZFCGSKZSA-M

Synonyms: (2Z,4E)-2-aminohexa-2,4-dienedioate; (2Z,4E)-2-aminomuconate; (2Z,4E)-2-ammoniohexa-2,4-dienedioate; (2Z,4E)-2-azaniumylhexa-2,4-dienedioate; 2-Aminomuconate; 2-Aminomuconic acid; 2-aminomuconate; 2-aminomuconic acid

KEGG C02220; MetaCyc 2-AMINO-MUCONATE; ChEBI 77859; BiGG amuco

Formed in:
- H2O + NAD + 2-Aminomuconate semialdehyde => NADH + 2 H+ + o-Aminomuconate (rxn02744, EC 1.2.1.32)
Consumed in:
- H2O + NADH + H+ + o-Aminomuconate => NAD + NH3 + 2-Oxoadipate (rxn01421, EC 1.5.1.-)
- H2O + NADPH + H+ + o-Aminomuconate => NADP + NH3 + 2-Oxoadipate (rxn01422, EC 1.5.1.-)
- H2O + o-Aminomuconate => NH3 + 4-Oxalocrotonate (rxn02743, EC 3.5.99.5)
- H2O + o-Aminomuconate => NH3 + (2Z)-5-oxohex-2-enedioate (rxn18182, EC 3.5.99.5)
- H2O + o-Aminomuconate => NH3 + 2-Hydroxymuconate (rxn25186)
- H2O + o-Aminomuconate => NH3 + (3Z)-2-oxohex-3-enedioate (rxn25192)
- H2O + o-Aminomuconate => NH3 + (3E)-2-oxohex-3-enedioate (rxn42805, EC 3.5.99.5)
- H2O + o-Aminomuconate => NH3 + (2Z,4E)-2-hydroxyhexa-2,4-dienedioate (rxn43835, EC 3.5.99.11)